serine/threonine protein kinase SCH9
KEGG ortholog K19800
Symbol: SCH9
EC: 2.7.11.1

Pathways
  Autophagy - yeast (map04138)
  Longevity regulating pathway - multiple species (map04213)

Functional classification
  KEGG Orthology (KO) > Brite Hierarchies > Protein families: metabolism > Protein kinases
  Enzymes > 2. Transferases > 2.7  Transferring phosphorus-containing groups > 2.7.11  Protein-serine/threonine kinases > 2.7.11.1  non-specific serine/threonine protein kinase
  Protein kinases > Serine/threonine kinases: AGC group > AKT/PKB family

Genes in model organisms
  Saccharomyces cerevisiae (budding yeast): SCH9
  Schizosaccharomyces pombe (fission yeast): sck1

Cross-references
  COG: COG0515

References
  Cai Y and Wei YH. Distinct regulation of Maf1 for lifespan extension by Protein kinase A and Sch9. Aging (Albany NY) 7:133-43 (2015) doi:10.18632/aging.100727
